MNXR142813: Dolichyl-phosphate-mannose-glycolipid alpha-mannosyltransferase (liver)

Reaction: Dolichol phosphate, human liver homolog (MNXM145597) + (alpha-D-Mannosyl)5-beta-D-mannosyl-diacetylchitobiosyldiphosphodolichol, human liver homolog (MNXM147647) = Dolichyl phosphate D-mannose, human liver homolog (MNXM145684) + (alpha-D-Mannosyl)4-beta-D-mannosyl-diacetylchitobiosyldiphosphodolichol, human liver homolog (MNXM147337)
Not balanced or not checked.
Compounds:
- Dolichol phosphate, human liver homolog (MNXM145597; biggM:dolp__L)
- (alpha-D-Mannosyl)5-beta-D-mannosyl-diacetylchitobiosyldiphosphodolichol, human liver homolog (MNXM147647; biggM:m5mpdol__L)
- Dolichyl phosphate D-mannose, human liver homolog (MNXM145684; biggM:dolmanp__L)
- (alpha-D-Mannosyl)4-beta-D-mannosyl-diacetylchitobiosyldiphosphodolichol, human liver homolog (MNXM147337; biggM:m4mpdol__L)

The same reaction in each source database:
- BiGG DOLPMT1_Ler (Dolichyl-phosphate-mannose-glycolipid alpha-mannosyltransferase (liver)): H+ + 0.1 Dolichol phosphate, human liver homolog + 0.1 (alpha-D-Mannosyl)5-beta-D-mannosyl-diacetylchitobiosyldiphosphodolichol, human liver homolog = 0.1 Dolichyl phosphate D-mannose, human liver homolog + 0.1 (alpha-D-Mannosyl)4-beta-D-mannosyl-diacetylchitobiosyldiphosphodolichol, human liver homolog
